MNXR105364: Trans-2-enoyl-CoA reductase (NADPH) (C14:0)

Reaction: (2E)-tetradecenoyl-CoA (MNXM1104173) + H(+) (MNXM1) + NADPH (MNXM738702) = tetradecanoyl-CoA (MNXM1104283) + NADP(+) (MNXM5)
Mass and charge balanced.
Compounds:
- (2E)-tetradecenoyl-CoA (MNXM1104173; chebi:61405), C35H56N7O17P3S, charge -4, SMILES CCCCCCCCCCC/C=C/C(=O)SCCNC(=O)CCNC(=O)[C@H](O)C(C)(C)COP(=O)([O-])OP(=O)([O-])OC[C@H]1O[C@@H](N2C=NC3=C2N=CN=C3N)[C@H](O)[C@@H]1OP(=O)([O-])[O-]
- H(+) (MNXM1; mnx:PROTON), H, charge 1, SMILES [H+]
- NADPH (MNXM738702; chebi:57783), C21H26N7O17P3, charge -4, SMILES NC(=O)C1=CN([C@@H]2O[C@H](COP(=O)([O-])OP(=O)([O-])OC[C@H]3O[C@@H](N4C=NC5=C4N=CN=C5N)[C@H](OP(=O)([O-])[O-])[C@@H]3O)[C@@H](O)[C@H]2O)C=CC1
- tetradecanoyl-CoA (MNXM1104283; chebi:57385), C35H58N7O17P3S, charge -4, SMILES CCCCCCCCCCCCCC(=O)SCCNC(=O)CCNC(=O)[C@H](O)C(C)(C)COP(=O)([O-])OP(=O)([O-])OC[C@H]1O[C@@H](N2C=NC3=C2N=CN=C3N)[C@H](O)[C@@H]1OP(=O)([O-])[O-]
- NADP(+) (MNXM5; chebi:58349), C21H25N7O17P3, charge -3, SMILES NC(=O)C1=CC=C[N+]([C@@H]2O[C@H](COP(=O)([O-])OP(=O)([O-])OC[C@H]3O[C@@H](N4C=NC5=C4N=CN=C5N)[C@H](OP(=O)([O-])[O-])[C@@H]3O)[C@@H](O)[C@H]2O)=C1
EC numbers: 1.3.1.104 (enoyl-[acyl-carrier-protein] reductase); 1.3.1.38 (trans-2-enoyl-CoA reductase (NADPH)); 1.3.1.8 (acyl-CoA dehydrogenase (NADP(+)))

The same reaction in each source database:
- BiGG ACOAR6m (Trans-2-enoyl-CoA reductase (NADPH) (C14:0)): Nicotinamide adenine dinucleotide phosphate + Tetradecanoyl-CoA (n-C14:0CoA) = H+ + Nicotinamide adenine dinucleotide phosphate - reduced + Trans-Tetradec-2-enoyl-CoA
- BiGG r0652 (Trans-Tetradec-2-enoyl-CoA reductase Fatty acid elongation in mitochondria): H+ + Nicotinamide adenine dinucleotide phosphate - reduced + Tetradecenoyl-CoA;(2E)-Tetradecenoyl-CoA = Nicotinamide adenine dinucleotide phosphate + Tetradecanoyl-CoA (n-C14:0CoA)
- BiGG r0652_1 (Trans-Tetradec-2-Enoyl Coenzyme A Reductase): H+ + Nicotinamide adenine dinucleotide phosphate - reduced + (2E)-Tetradecenoyl Coenzyme A = Nicotinamide adenine dinucleotide phosphate + Tetradecanoyl-CoA (n-C14:0CoA)
- KEGG R03989 (trans-tetradec-2-enoyl-CoA reductase): Tetradecanoyl-CoA + NADP+ <=> trans-Tetradec-2-enoyl-CoA + NADPH + H+
- Rhea 44968: (2E)-tetradecenoyl-CoA + NADPH + H(+) = tetradecanoyl-CoA + NADP(+)
- SABIO-RK 3724: NADP+ + Myristoyl-CoA = H+ + NADPH + trans-Tetradec-2-enoyl-CoA
- ModelSEED rxn02802 (trans-Tetradec-2-enoyl-CoA reductase; NADPH-dependent trans-2-enoyl-CoA reductase; R03989; acyl-CoA:NADP+ trans-2-oxidoreductase; reductase, trans-enoyl coenzyme A; trans-2-enoyl-CoA reductase (NADPH); trans-2-enoyl-CoA reductase (NADPH2)): NADP + Myristoyl-CoA = NADPH + H+ + (2E)-Tetradecenoyl-CoA
- ModelSEED rxn32848 (trans-Tetradec-2-enoyl-CoA reductase; NADPH-dependent trans-2-enoyl-CoA reductase; acyl-CoA:NADP+ trans-2-oxidoreductase; reductase, trans-enoyl coenzyme A; rxn785_p; trans-2-enoyl-CoA reductase (NADPH); trans-2-enoyl-CoA reductase (NADPH2)): NADPH + H+ + (2E)-Tetradecenoyl-CoA = NADP + Myristoyl-CoA
- ModelSEED rxn32850 (trans-Tetradec-2-enoyl-CoA reductase; NADPH-dependent trans-2-enoyl-CoA reductase; acyl-CoA:NADP+ trans-2-oxidoreductase; reductase, trans-enoyl coenzyme A; rxn785_m; trans-2-enoyl-CoA reductase (NADPH); trans-2-enoyl-CoA reductase (NADPH2)): NADPH + H+ + (2E)-Tetradecenoyl-CoA = NADP + Myristoyl-CoA
- VMH r0652: Nicotinamide adenine dinucleotide phosphate + Tetradecanoyl-CoA (n-C14:0CoA) => h + Nicotinamide adenine dinucleotide phosphate - reduced + trans-tetradec-2-enoyl-CoA(4-)
